Relations of Homo sapiens HDAC8 in Comparative Toxicogenomics Database, through Pathway Commons
Gene-to-gene relations here were derived automatically, often by joining two papers through a shared chemical. They need not mean that one gene acts on the other.

HDAC8 controls expression of BMF [PMID 25321483].
HDAC8 has its expression controlled by INS [PMID 28628672]; NOG [PMID 27188386].
HDAC8 has its state changed by AQP7 [PMID 11972053, 32406909]; AQP9 [PMID 11972053, 19341753, 32406909]; AS3MT [PMID 28537708, 32406909]; B2M [PMID 16681389, 16841247]; CA1 [PMID 16681389, 23720494]; CP [PMID 16681389, 20801540]; CTSL [PMID 23968587, 32406909]; EGF [PMID 1502195, 16681389]; F2 [PMID 2125206, 16681389]; FTH1 [PMID 16681389]; FTL [PMID 16681389, 16822677]; FTMT [PMID 16681389, 21616139]; FXN [PMID 16120311, 16681389]; GSTO1 [PMID 16930657, 32406909]; HAMP [PMID 16460831, 16648237, 16681389]; HFE [PMID 10085150, 12393473, 16681389, 16823846, 16841247, 16877869 and 3 more]; HMOX1 [PMID 15602829, 16681389, 19136476]; HSPA1B [PMID 16513158, 16681389]; IFNA1 [PMID 16005709, 16681389]; IFNA13 [PMID 16005709, 16681389]; IFNG [PMID 16681389, 19306086]; IL1A [PMID 1502195, 9278552, 16681389]; IL1B [PMID 1502195, 16681389]; IL6 [PMID 16513158, 16681389, 20471814, 21333594]; LEP [PMID 10965932, 16681389].
HDAC8 has its state changed by MCOLN1 [PMID 16681389, 20864526]; MIR182 [PMID 16681389, 22045813]; MIR183 [PMID 16681389, 22045813]; MIR96 [PMID 16681389, 22045813]; MT2A [PMID 16681389, 21328412]; NBDY [PMID 16681389, 23720494]; NGB [PMID 16681389, 19154338]; PNP [PMID 12928150, 19248796, 32406909]; PPCDC [PMID 16681389, 23720494]; PSEN1 [PMID 16681389, 21239495]; SLC11A2 [PMID 12220667, 12388109, 16039939, 16681389, 16841247, 19306086 and 3 more]; SLC30A1 [PMID 16681389, 18615482]; SLC30A2 [PMID 16681389, 17065149, 17126599, 17349999, 19494234, 19496757]; SLC30A3 [PMID 16681389, 17349999]; SLC30A5 [PMID 16681389, 17234632]; SLC30A8 [PMID 16681389, 16984975]; SLC39A1 [PMID 11301334, 12888280, 14525987, 15322118, 16681389, 17126599 and 1 more]; SLC39A4 [PMID 12801924, 14709598, 15322118, 16681389, 17126599, 17202136]; SLC39A6 [PMID 12839489, 16681389, 17126599, 18272141]; SLC39A8 [PMID 16681389, 18390834, 22898811]; SLC3A1 [PMID 18845132, 25321483]; SLC8A1 [PMID 10329968, 16681389]; SLCO1B1 [PMID 16479312, 32406909]; SOD1 [PMID 16272461, 16681389]; SOD2 [PMID 16681389, 18760346].
HDAC8 has its state changed by TF [PMID 2308257, 8782865, 11335103, 16681389, 16988841]; TFRC [PMID 16681389, 17091493, 17101452, 24964743, 34648132]; TMPRSS6 [PMID 16681389, 19820698, 19820699]; TNF [PMID 7532385, 16513158, 16681389, 16793930, 19306086]; TRPM7 [PMID 16681389, 30770447]; TRPV5 [PMID 16681389, 23968883]; TRPV6 [PMID 16681389, 21146870].
HDAC8 is affected by (-)-epigallocatechin 3-gallate [PMID 22079256]; 17beta-estradiol [PMID 22574217, 32030086]; 3-isobutyl-1-methyl-7H-xanthine [PMID 28628672]; 4,4'-sulfonyldiphenol [PMID 28628672, 31601247]; Aflatoxin B2 alpha [PMID 30157460]; Arsenic Trioxide [PMID 22521957]; FREE Fe; Iron; Resveratrol [PMID 23557933]; Zinc deficiency; aflatoxin B1 [PMID 30157460]; aristolochic acid A [PMID 33212167]; arsenite(3-) [PMID 32406909]; benzo[a]pyrene [PMID 27901495]; berberine [PMID 27311644]; bisphenol A [PMID 22576693, 25181051, 28505145, 28628672, 31601247]; butyric acid [PMID 37414240]; cobalt atom; copper(II) sulfate [PMID 19549813]; curcumin [PMID 26409325]; dexamethasone [PMID 28628672]; dorsomorphin [PMID 27188386]; formaldehyde [PMID 23649840]; fulvestrant [PMID 31601247]; fumaraldehyde [PMID 35750087].
HDAC8 is affected by indometacin [PMID 28628672]; methylarsonous acid [PMID 23891734]; nickel atom; oxalic acid [PMID 37414240]; panobinostat [PMID 26272509, 27188386]; potassium chromate [PMID 22079256]; selenomethylselenocysteine [PMID 25321483]; urethane [PMID 28818685]; valproic acid [PMID 15901671, 23179753, 24935251, 25192806, 26272509, 27188386 and 1 more]; vorinostat [PMID 23891734, 27188386].
HDAC8 is in a complex with BMF; G3BP1.